Pathway figure: T Cell differentiation and function by tryptophan metabolism and its metabolites
Paper: IDO family: the metabolic crossroads connecting immunity, nerves and tumors. Xijie Wang, et al. J Transl Med. 2026;24(NA). PMC12924541, F2
Automatic matches of the figure's words to Homo sapiens gene names (unchecked): TDO2, ELF2, MTOR, AHR, YY1, FOXP3, DUSP6, STAT3

Caption: Regulation of T Cell differentiation and function by tryptophan metabolism and its metabolites. This schematic depicts how tryptophan depletion and its downstream metabolites (e.g., Kyn, QA, KYNA) modulate T cell fate. Key enzymes (IDO1, IDO2, TDO2) initiate the kynurenine pathway, whose metabolites influence critical signaling nodes (AhR, GCN2, mTOR) and transcription factors (STAT3, Foxp3), thereby steering Th1/Th2/Th17/Treg differentiation, cytokine production, and cell survival
